Type: protein
Organism: Homo sapiens

Curated causal relations that act on it:
BMP4 (Bone morphogenetic protein 4) up-regulates [this protein] (indirect).
  Evidence (PMID 21673106; Homo sapiens): These results demonstrate that mrtf-a is essential for the bmp4-mediated induction of pri-mir-143/145 and mature mir-143/145, whereas tgf- -mediated induction of mir-143/145 requires myocd. Mrtf-a is primarily localized in the cytoplasm in unstimulated cells;upon stimulation with bmp4, mrtf-a translocates into the nucleus to promote changes in gene expression.

ERK1/2 (protein family: MAPK3, MAPK1) down-regulates [this protein] by phosphorylation.
  Evidence (PMID 18694962; Homo sapiens; Translocation from Nuleus to Cytoplasm): Serum induces rhoa-dependent translocation of mkl1 from the cytoplasm to the nucleus and also causes a rapid increase in mkl1 phosphorylation. Serum-induced phosphorylation of the serum response factor coactivator mkl1 by the extracellular signal-regulated kinase 1/2 pathway inhibits its nuclear localization.

Gbeta (protein family: GNB5, GNB3, GNB1, GNB2, GNB4) down-regulates [this protein] by phosphorylation.
  Evidence (PMID 18694962; Homo sapiens; Translocation from Nuleus to Cytoplasm): Serum induces rhoa-dependent translocation of mkl1 from the cytoplasm to the nucleus and also causes a rapid increase in mkl1 phosphorylation. Serum-induced phosphorylation of the serum response factor coactivator mkl1 by the extracellular signal-regulated kinase 1/2 pathway inhibits its nuclear localization.

MAPK1 (Mitogen-activated protein kinase 1) down-regulates [this protein] by phosphorylation at Ser454 (TGSTPPVsPTPSERS).
  Evidence (PMID 18694962; Homo sapiens; Translocation from Nuleus to Cytoplasm): Serum induces rhoa-dependent translocation of mkl1 from the cytoplasm to the nucleus and also causes a rapid increase in mkl1 phosphorylation. Serum-induced phosphorylation of the serum response factor coactivator mkl1 by the extracellular signal-regulated kinase 1/2 pathway inhibits its nuclear localization.
  Evidence (PMID 22139079; Homo sapiens; Translocation from Nuleus to Cytoplasm): Serum induces rhoa-dependent translocation of mkl1 from the cytoplasm to the nucleus and also causes a rapid increase in mkl1 phosphorylation. Serum-induced phosphorylation of the serum response factor coactivator mkl1 by the extracellular signal-regulated kinase 1/2 pathway inhibits its nuclear localization.

MAPK3 (Mitogen-activated protein kinase 3) down-regulates [this protein] by phosphorylation at Ser454 (TGSTPPVsPTPSERS).
  Evidence (PMID 18694962; Homo sapiens; Translocation from Nuleus to Cytoplasm): Serum induces rhoa-dependent translocation of mkl1 from the cytoplasm to the nucleus and also causes a rapid increase in mkl1 phosphorylation. Serum-induced phosphorylation of the serum response factor coactivator mkl1 by the extracellular signal-regulated kinase 1/2 pathway inhibits its nuclear localization.
  Evidence (PMID 22139079; Homo sapiens, breast cancer cell, lung cancer cell; Translocation from Nuleus to Cytoplasm): Serum induces rhoa-dependent translocation of mkl1 from the cytoplasm to the nucleus and also causes a rapid increase in mkl1 phosphorylation. Serum-induced phosphorylation of the serum response factor coactivator mkl1 by the extracellular signal-regulated kinase 1/2 pathway inhibits its nuclear localization.

PKN1 (Serine/threonine-protein kinase N1) down-regulates the activity of [this protein] by phosphorylation.
  Evidence (PMID 31564129; Homo sapiens): Although RHOA mediated actin polymerization accelerated [this protein] induced gene transcription, PKN1 and PKN2 inhibited the interaction of [this protein] with G-actin by phosphorylating [this protein], causing increased serum response factor (SRF)-mediated expression of cardiac hypertrophy- and fibrosis associated genes. Further, we identified [this protein] as a novel substrate of PKN1 and PKN2 and found that [this protein] phosphorylation by PKN was considerably more effective than that by ROCK in vitro .

Regulated entity: MRTFA
Identifier: Q969V6
Protein name: Myocardin-related transcription factor A